Organism: Bacillus subtilis 168
Source: DBTBS 4.1

Genes
Genes Synonyms Direction Genome position Function COG ID
sigW ybbL + 194849..195412 COG1595K
ybbM rsiW + 195415..196041

 

Operon evidence: Northern blotting (1.2 kb transcript measured by Cao et al.; 1.3 kb transcript measured by Horsburgh et al.)
Reference: Cao M, et al. (2002), Horsburgh MJ, et al. (2001)

Promoters

Binding factor Regulation Location Absolute position Binding seq.(cis-element) Experimental evidence
AbrB Negative +14:+41 194835..194861 GAGGTTAGATAAATATGGAAATGATGA Qian Q, et al. (2002): RG FT
SigW Promoter -39:+4 194782..194824 AAAATTGAAACCTTTTGAAACGAAGCTCGTATACATACAGACC Huang X, et al. (1999): DB RG PE, in vitro transcription, RO
Cao M, et al. (2002): AR

Terminator

Terminator sequence Absolute position Position from stop codon Free energy [kcal/mol] Downstream of
GAGAAGAGTAAAGCGCGTTAGCCGCTTTGCTCTTTTTTTGCGGGCTG
     >>>>>>>>>>>    <<<<<<<<<<<<
196047..196073
6..32
-16.2
ybbM

Regulated operon: sigW-ybbM
